A KEGG ortholog group

Functional classification
  Enzymes > 3. Hydrolases > 3.5  Acting on carbon-nitrogen bonds, other than peptide bonds > 3.5.1  In linear amides > 3.5.1.98  histone deacetylase
  Chromosome > Eukaryotic Type > Histone modification proteins > HDACs (histone deacetylases) > Class I HDACs

This ortholog is histone deacetylase HOS3.
KEGG ortholog K11484
Symbol: HOS3
EC: 3.5.1.98

Genes in model organisms
  Saccharomyces cerevisiae (budding yeast): HOS3

Cross-references
  GO:

References
  Carmen AA et al. Yeast HOS3 forms a novel trichostatin A-insensitive homodimer with intrinsic histone deacetylase activity. Proc Natl Acad Sci U S A 96:12356-61 (1999)
